Organism: Homo sapiens

Steps in order:

Reaction 1: Binding
Inputs: TCR-CD3complex [integral component of plasma membrane] + CD4 [integral component of plasma membrane] + Antigen:MHC II complex [extracellular]
Outputs: TCR:CD3:CD4:Antigen:MHCII [plasma membrane]
Where:
  TCR-CD3complex = complex of CD3 {form 1}, TCR {form 2}
  CD3 {form 1} = complex of CD3 zeta-zeta dimer {form 1}, CD3 gamma-epsilon dimer, CD3 delta-epsilon dimer, CD3 zeta-zeta dimer {form 1}, CD3 zeta-zeta dimer {form 1}, CD3 delta-epsilon dimer, CD3 delta-epsilon dimer, CD3 gamma-epsilon dimer, CD3 gamma-epsilon dimer
  CD3 zeta-zeta dimer {form 1} = complex of CD3 zeta, CD3 zeta
  CD3 zeta: any of CD247
  CD3 gamma-epsilon dimer = complex of CD3 gamma, CD3 epsilon
  CD3 gamma: any of CD3G
  CD3 epsilon: any of CD3E
  CD3 delta-epsilon dimer = complex of CD3 epsilon, CD3 delta
  CD3 delta: any of CD3D
  TCR {form 2} = complex of TCR beta, TCR beta, TCR alpha, TCR alpha, TCR beta, TCR alpha
  TCR beta: any of TRBV7-9, TRBV12-3, TRBC1
  TCR alpha: any of TRAV8-4, TRAV19, TRAV29DV5, TRAC
  CD4: any of CD4
  Antigen:MHC II complex = complex of MHC II, antigen (IMR_0000465)
  MHC II: any of HLA-DQA1, HLA-DQA2, HLA-DRA, HLA-DRB1, HLA-DQB2, HLA-DRB3, HLA-DQB1, HLA-DPA1, HLA-DRB4, HLA-DPB1
  TCR:CD3:CD4:Antigen:MHCII = complex of Antigen:MHC II complex, TCR-CD3complex, CD4
PMID: 15343367
Next: step 2

Reaction 2: Phosphorylation reaction
Inputs: CD3 zeta [integral component of plasma membrane] + CD3 zeta [plasma membrane (integral to plasma membrane)] + CD3 zeta [integral component of plasma membrane]
Outputs: CD3 zeta_pY {2 x phosphorylated} [integral component of plasma membrane] + CD3 zeta_pY {2 x phosphorylated} [integral component of plasma membrane] + CD3 zeta_pY {2 x phosphorylated} [plasma membrane (integral to plasma membrane)]
Enzyme or catalyst: Lck_PY(autophosphorylation site) {phosphorylated} [plasma membrane (extrinsic to internal side of plasma membrane)]
Where:
  CD3 zeta_pY: any of CD247
  Lck_PY(autophosphorylation site): any of LCK
PMID: 12040176, 15343367
Next: step 3

Reaction 3: Binding
Inputs: zap-70 [plasma membrane (extrinsic to internal side of plasma membrane)] + CD3 {form 1} [integral component of plasma membrane]
Outputs: CD3:zap-70 [plasma membrane]
Where:
  zap-70: any of ZAP70
  CD3:zap-70 = complex of CD3 {form 1}, zap-70
PMID: 12040176, 15343367
Next: step 4

Reaction 4: Phosphorylation reaction
Inputs: zap-70
Outputs: zap-70_pY {phosphorylated at 319}
Compartment: plasma membrane (extrinsic to internal side of plasma membrane)
Enzyme or catalyst: Lck_PY(autophosphorylation site) {phosphorylated}
Where:
  zap-70_pY: any of ZAP70
PMID: 15343367, 10781399
Next: step 5

Reaction 5: Phosphorylation reaction
Inputs: LAT [plasma membrane (integral to plasma membrane)] + Vav [plasma membrane (extrinsic to internal side of plasma membrane)]
Outputs: LAT_pY {phosphorylated} [plasma membrane (integral to plasma membrane)] + Vav_pY {phosphorylated} [plasma membrane (extrinsic to internal side of plasma membrane)]
Enzyme or catalyst: zap-70_pY {phosphorylated at 319} [plasma membrane (extrinsic to internal side of plasma membrane)]
Regulated by: zap-70_pY {phosphorylated at 319} [plasma membrane (extrinsic to internal side of plasma membrane)]
Where:
  LAT: any of LAT
  Vav: any of VAV1
  LAT_pY: any of LAT
  Vav_pY: any of VAV1
PMID: 15343367, 10395678, 11094261
Next: step 6

Reaction 6: Binding
Inputs: LAT_pY {phosphorylated} [integral component of plasma membrane] + Phospholipase C gamma1 [plasma membrane (extrinsic to internal side of plasma membrane)]
Outputs: Phospholipase C gamma:PKC [plasma membrane]
Where:
  Phospholipase C gamma1: any of PLCG1, PLCG2
  Phospholipase C gamma:PKC = complex of LAT_pY {phosphorylated}, Phospholipase C gamma1
PMID: 15343367, 11752630, 12040176

Reaction 7: Binding
Inputs: NFkB {form 2} [nucleus] + IL-2 gene [chromatin]
Outputs: NFkB:responsive element (IL2) [nucleus]
Where:
  NFkB {form 2} = complex of RelA, p50
  RelA: any of RELA
  p50: any of NFKB1
  IL-2 gene = complex of coding region (IL-2) (IMR_0100839) (DNA), responsive element (IL-2) (DNA)
  responsive element (IL-2) (DNA): any of IGS_0000021, IGS_0000019, IGS_0000018
  NFkB:responsive element (IL2) = complex of NFkB {form 2}, IL-2 gene
PMID: 11973130

Reaction 8: Binding
Inputs: RasGRP [extrinsic component of cytoplasmic side of plasma membrane] + PKC theta [extrinsic component of cytoplasmic side of plasma membrane] + DAG [plasma membrane (intrinsic to internal side of plasmamembrane)]
Outputs: PKC theta:DAG {form 2} [plasma membrane]
Where:
  RasGRP: any of RASGRP1
  PKC theta: any of PRKCQ
  DAG = diglyceride
  PKC theta:DAG {form 2} = complex of DAG, RasGRP, PKC theta
PMID: 15541651, 15221855, 15343367, 12461567, 15220003

Genes (sub-pathways included) (66): AKT1, AKT2, AKT3, BCL10, CARD11, CD247, CD28, CD3D, CD3E, CD3G, CD4, CD80, CD86, CHUK, FYN, HLA-DPA1, HLA-DPB1, HLA-DQA1, HLA-DQA2, HLA-DQB1, HLA-DQB2, HLA-DRA, HLA-DRB1, HLA-DRB3, HLA-DRB4, IGS_0000018, IGS_0000019, IGS_0000021, IKBKB, IKBKG, IMR_0000465, IMR_0100839, ITK, ITPR1, ITPR3, LAT, LCK, MALT1, MAP3K7, NFKB1, NFKBIA, NFKBIB, NFKBIE, PDPK1, PIK3CA, PIK3CB, PIK3CD, PIK3R1, PIK3R2, PLCG1, PLCG2, PRKCQ, RASGRP1, RELA, TRAC, TRAF6, TRAV19, TRAV29DV5, TRAV8-4, TRBC1, TRBV12-3, TRBV7-9, UBE2N, UBE2V1, VAV1, ZAP70
Caenorhabditis elegans genes: akt-1, mom-4, pdk-1
Drosophila melanogaster genes: Akt, Pdk1

Name of the pathway: T cell receptor signaling (PLC gamma, PKC, Ras and IKK-NF-kappaB cascade) ( CD4 T cell receptor signaling (NF-kB cascade) )
INOH (Pathway Commons 12) MI0019393

Sub-pathways:
- IKK-NF-kappaB cascade ( CD4 T cell receptor signaling (NF-kB cascade) ) (followed by: )
- Phospholipase C gamma signaling ( CD4 T cell receptor signaling (JNK cascade) ) (followed by: ; )
- CD28 signaling ( CD4 T cell receptor signaling (NF-kB cascade) )
- IKK activation signaling (through PKC theta and CARMA1:BCL10:MALT1) ( CD4 T cell receptor signaling (NF-kB cascade) )

PMID: 15343367